A human signalling or metabolic network element (an asterisk marks a variant)

Definition:
Map -> NHERF1 -> EZR -> RHOA -> ROCK1/2

Steps:
(1) Map (map) activates NHERF1.
(2) NHERF1 activates EZR.
(3) EZR activates RHOA.
(4) RHOA activates ROCK1/2 (ROCK1, ROCK2).

Perturbants:
  K12787 (Map)  map; LEE-encoded effector Map

Genes:
  SLC9A3R1; SLC9A3 regulator 1 (GeneID 9368)
  EZR; ezrin (GeneID 7430)
  RHOA; ras homolog family member A (GeneID 387)
  ROCK1; Rho associated coiled-coil containing protein kinase 1 (GeneID 6093)
  ROCK2; Rho associated coiled-coil containing protein kinase 2 (GeneID 9475)

The network described above: Escherichia Map to LPA-GNA12/13-RhoA signaling pathway
KEGG network element N01095, Homo sapiens
Type: Pathogen

Network maps:
  Pathogenic Escherichia coli (nt06180)

Pathways:
  Pathogenic Escherichia coli infection (hsa05130)

Diseases:
  Enterohemorrhagic Escherichia coli (EHEC) infection (H00277)
  Enteropathogenic Escherichia coli (EPEC) infection (H00278)

References:
  Berger CN et al. The mechanisms used by enteropathogenic Escherichia coli to control filopodia dynamics. Cell Microbiol 11:309-22 (2009) doi:10.1111/j.1462-5822.2008.01254.x
